PUP3 (SGD:S000000896)
GO-CAM causal activity model. Organism: Saccharomyces cerevisiae S288C.

Annotated activities:
- PUP3 has endopeptidase activator activity [genetic interaction: PMID 9207060]
- PUP3 acts in proteasomal ubiquitin-independent protein catabolic process [direct assay: PMID 19162040]
- PUP3 acts in proteasome-mediated ubiquitin-dependent protein catabolic process [direct assay: PMID 19029916]
Other statements:
- PUP3 (located in nucleus) [high throughput direct assay: PMID 26928762]
- PUP3 (part of proteasome core complex, beta-subunit complex) [direct assay: PMID 9087403]